Organism: Homo sapiens
Modification: dephosphorylation

Substrates and sites (the sources may list a subunit or partner of the modifying enzyme):
1. CDK2: Thr160 [DEPOD; PMID 10934208]
2. CDK6: Thr177 [DEPOD; PMID 10934208]
3. CDK9: Thr186 [DEPOD, SIGNOR; PMID 18829461]
4. CETN1: Thr138 [DEPOD]
5. GRM3: Ser845 [DEPOD; PMID 14663150]
6. IKBKB: Ser177 [DEPOD, SIGNOR; PMID 18930133]; Ser181 [DEPOD, SIGNOR; PMID 18930133]
7. IKBKE: Ser172 [SIGNOR; PMID 27419230]
8. MSN: Thr558 [DEPOD; PMID 10480873]
9. PAK1: Ser57 [SIGNOR; PMID 18586681]; Ser199 [SIGNOR; PMID 18586681]; Thr423 [SIGNOR; PMID 18586681]
10. PIK3R1: Ser308 [HPRD; PMID 15016818]; Ser338 [HPRD; PMID 15016818]; Ser608 [HPRD, SIGNOR; PMID 15016818]
11. PRKCD: Thr507 [DEPOD, HPRD; PMID 11959144]; Ser645 [DEPOD, HPRD; PMID 11959144]; Ser664 [DEPOD, HPRD; PMID 11959144]
12. RELA: Ser276 [SIGNOR; PMID 23812431]; Ser536 [SIGNOR; PMID 23812431]
13. STING1: Ser358 [SIGNOR; PMID 25815785]
14. TBK1: Ser172 [SIGNOR; PMID 27419230]
15. YAP1: Ser127 [SIGNOR; PMID 33630828]

Enzyme: PPM1A
Protein name: Protein phosphatase 1A